Pathway: ubiquinone biosynthesis
Organism: Escherichia coli (strain SMS-3-5 / SECEC)

Class: Cofactor biosynthesis

Member: 4-hydroxybenzoate octaprenyltransferase, gene ubiA (EcSMS35_4502), UniProt B1LPK5, EC 2.5.1.39
  all-trans-octaprenyl diphosphate + 4-hydroxybenzoate = 4-hydroxy-3-(all-trans-octaprenyl)benzoate + diphosphate [RHEA:27782]
  Cofactors: Mg(2+)
  Location: Cell inner membrane; Multi-pass membrane protein
  Function: Catalyzes the prenylation of para-hydroxybenzoate (PHB) with an all-trans polyprenyl group. Mediates the second step in the final reaction sequence of ubiquinone-8 (UQ-8) biosynthesis, which is the condensation of the polyisoprenoid side chain with PHB, generating the first membrane-bound Q intermediate 3-octaprenyl-4-hydroxybenzoate.
  Evidence for the pathway: by sequence model
Member: Chorismate pyruvate-lyase, gene ubiC (EcSMS35_4501), UniProt B1LPK4, EC 4.1.3.40
  chorismate = 4-hydroxybenzoate + pyruvate [RHEA:16505]
  Location: Cytoplasm
  Function: Removes the pyruvyl group from chorismate, with concomitant aromatization of the ring, to provide 4-hydroxybenzoate (4HB) for the ubiquinone pathway.
  Evidence for the pathway: by sequence model
Member: Ubiquinone/menaquinone biosynthesis C-methyltransferase UbiE, gene ubiE (EcSMS35_4216), UniProt B1LM21, EC 2.1.1.163, 2.1.1.201
  a 2-demethylmenaquinol + S-adenosyl-L-methionine = a menaquinol + S-adenosyl-L-homocysteine + H(+) [RHEA:42640]
  a 2-methoxy-6-(all-trans-polyprenyl)benzene-1,4-diol + S-adenosyl-L-methionine = a 5-methoxy-2-methyl-3-(all-trans-polyprenyl)benzene-1,4-diol + S-adenosyl-L-homocysteine + H(+) [RHEA:28286]
  Evidence for the pathway: by sequence model
Member: Ubiquinone biosynthesis O-methyltransferase, gene ubiG (EcSMS35_2383), UniProt B1LLI3, EC 2.1.1.222, 2.1.1.64
  a 3-demethylubiquinol + S-adenosyl-L-methionine = a ubiquinol + S-adenosyl-L-homocysteine + H(+) [RHEA:44380]
  a 3-(all-trans-polyprenyl)benzene-1,2-diol + S-adenosyl-L-methionine = a 2-methoxy-6-(all-trans-polyprenyl)phenol + S-adenosyl-L-homocysteine + H(+) [RHEA:31411]
  Evidence for the pathway: by sequence model
Regulator: Probable protein kinase UbiB, gene ubiB (EcSMS35_4218), UniProt B1LM23, EC 2.7.-.-
  Location: Cell inner membrane; Multi-pass membrane protein
  Function: Is probably a protein kinase regulator of UbiI activity which is involved in aerobic coenzyme Q (ubiquinone) biosynthesis.
